Chlorophyll biosynthesis in Synechococcus sp. (strain JA-3-3Ab) (Cyanobacteria bacterium Yellowstone A-Prime)

Class: Porphyrin-containing compound metabolism

Member: Glutamyl-tRNA reductase, gene hemA (CYA_0543), UniProt Q2JWU6, EC 1.2.1.70
  (S)-4-amino-5-oxopentanoate + tRNA(Glu) + NADP(+) = L-glutamyl-tRNA(Glu) + NADPH + H(+) [RHEA:12344]
  Function: Catalyzes the NADPH-dependent reduction of glutamyl-tRNA(Glu) to glutamate 1-semialdehyde (GSA).
  Evidence for the pathway: by sequence model
Member: Glutamate-1-semialdehyde 2,1-aminomutase, gene hemL (CYA_2386), UniProt Q2JS70, EC 5.4.3.8
  (S)-4-amino-5-oxopentanoate = 5-aminolevulinate [RHEA:14265]
  Cofactors: pyridoxal 5'-phosphate
  Location: Cytoplasm
  Evidence for the pathway: by sequence model
